Candidate Homo sapiens genes, from OCR of the figure and alias matching: KEAP1

Caption: In this review we have described the interactions between redox dependent pathways encompassing the signaling node controlled by the GlcNAc pathway, regulation by biological clocks, mitochondrial metabolism and epigenetics.
Paper: Redox Biology and the Interface Between Bioenergetics, Autophagy and Circadian Control of Metabolism. Adam R. Wende, et al. Free Radic Biol Med. ;100:94-107. PMC5124549, Figure 7
Pathway figure: Redox Biology and the Interface Between Bioenergetics, Autophagy and Circadian Control of Metabolism
